Relations between molecules in a Homo sapiens pathway from NCI Pathway Interaction Database.
Pathway Commons derived these pairs by rule from the database's reactions. Any PMIDs belong to those reactions, and may not test the pair.

- 3',5'-cyclic AMP affects PRKACA [PMID 17369818, 18784251, 18799465]; PRKACB, PRKAR1A, PRKAR1B [PMID 17369818, 18784251].
- BCAR1 changes the state of RAC1 [PMID 7479768, 7627555, 7721814, 7753201, 7980444, 8276860 and 203 more].
- CRK changes the state of RAC1 [PMID 7479768, 7627555, 7721814, 7753201, 8643598, 8810315 and 157 more].
- DOCK1 changes the state of RAC1 [PMID 7479768, 7627555, 7721814, 7753201, 7980444, 8276860 and 206 more].
- FN1 changes the state of ARF6 [PMID 12913113, 15793570]; CDC42 [PMID 19401330]; PRKACA, PRKACB, PRKAR1A, PRKAR1B [PMID 17369818, 18784251].
- GIT1 changes the state of ARF6 [PMID 10779358, 11226253, 11532961, 12894582, 12913113, 15793570 and 7 more].
- ITGA4 changes the state of CDC42 [PMID 19401330]; JAML [PMID 19064666]; PRKACA, PRKACB, PRKAR1A, PRKAR1B [PMID 17369818, 18784251]; PTK2B [PMID 12589802, 12794117].
- ITGB1 changes the state of CDC42 [PMID 19401330]; JAML [PMID 19064666]; PRKACA, PRKACB, PRKAR1A, PRKAR1B [PMID 17369818, 18784251]; PTK2B [PMID 12589802, 12794117]; PTK2 [PMID 7532550, 8634433, 10521801, 11478803, 12794117, 16782899 and 1 more]; SRC [PMID 10228160, 11238661, 16227616, 17363377, 21071450, 32818624].
- Each of PRKACA, PRKACB, PRKAR1A, PRKAR1B changes the state of FN1, ITGB1, PXN [PMID 10604475, 11533025, 12837751, 15793570].
- PXN changes the state of ARF6 [PMID 10779358, 11226253, 11532961, 12894582, 12913113, 15793570 and 6 more]; CDC42 [PMID 19401330]; PTK2B [PMID 12589802, 12794117].
- SRC changes the state of BCAR1 [PMID 8621540, 10446041, 10753828, 11257116, 11369622, 11604500 and 36 more].
- VCAM1 changes the state of ITGA4, ITGB1, THBS1 [PMID 11980922]; PTK2B [PMID 12589802, 12794117].
- YWHAZ changes the state of CDC42 [PMID 19401330].
- Each of FN1, PTPRA controls phosphorylation of SRC [PMID 10228160, 11238661, 16227616].
- ITGA4 controls phosphorylation of PTK2 [PMID 7510708, 7527052, 7532550, 8634433, 10196194, 10807867 and 1 more]; SRC [PMID 10228160, 11238661, 16227616].
- ITGB1 controls phosphorylation of PTK2 [PMID 7532550, 8634433, 12794117]; SRC [PMID 10228160, 11238661, 16227616, 17363377, 21071450].
- PRKACA controls phosphorylation of ITGA4 [PMID 10604475, 11533025, 12837751, 15793570, 17603879, 18578522 and 22 more].
- Each of PRKACB, PRKAR1A, PRKAR1B controls phosphorylation of ITGA4 [PMID 10604475, 11533025, 12837751, 15793570].
- PXN controls phosphorylation of PTK2 [PMID 7532550, 8634433, 12794117, 14636584, 19272169].
- SRC controls phosphorylation of BCAR1 [PMID 10446041, 10753828, 11257116, 11369622, 12590707, 12601080 and 29 more].
- VCAM1 controls phosphorylation of PTK2 [PMID 7532550, 8634433, 12794117]; SRC [PMID 10228160, 11238661, 16227616].
- Each of ITGA4, PXN, VCAM1 controls transport of PTK2 [PMID 7532550, 8634433, 12794117].
- ITGB1 controls transport of PTK2 [PMID 7532550, 8634433, 10521801, 11478803, 12794117, 16782899].
- Each of PRKACA, PRKACB, PRKAR1A, PRKAR1B controls transport of FN1, ITGA4, ITGB1, PXN [PMID 10604475, 11533025, 12837751, 15793570].
- Found in complexes with one another: FN1, ITGA4, ITGB1, PXN, YWHAZ [PMID 3546305, 8757325, 10229664, 10623819, 10684262, 11980922 and 8 more].
- Found in complexes with one another: ITGA4, ITGB1, PXN, TLN1, VCAM1 [PMID 10209034, 10623819, 11113628].
- Found in complexes with one another: ABI1, ITGA4, ITGB1, VCAM1.
- Found in complexes with one another: FN1, ITGA4, ITGB1, MYH2.
- Found in complexes with one another: ITGA4, ITGB1, JAM2 [PMID 12070135].
- Found in complexes with one another: ITGA4, ITGB1, MDK.
- Found in complexes with one another: ITGA4, ITGB1, SPP1 [PMID 7532190, 16005200].
- Found in complexes with one another: ITGA4, ITGB1, THBS1 [PMID 11358957, 11980922].
- Found in complexes with one another: ITGA4, ITGB1, THBS2 [PMID 11980922].
- Found in complexes with one another: FN1, GIT1, PXN [PMID 15793570, 16944954].
- Found in complexes with one another: PRKACA, PRKACB, PRKAR1A, PRKAR1B [PMID 15023366].
- Found in complexes with one another: BCAR1, CRK, DOCK1 [PMID 11071869, 11114738, 11146654, 16025104, 17038317].

Genes (30): ABI1, ARF6, BCAR1, CDC42, CRK, DOCK1, FN1, GIT1, ITGA4, ITGB1, JAM2, JAML, MDK, MYH2, PRKACA, PRKACB, PRKAR1A, PRKAR1B, PTK2, PTK2B, PTPRA, PXN, RAC1, SPP1, SRC, THBS1, THBS2, TLN1, VCAM1, YWHAZ
Small molecules (1): 3',5'-cyclic AMP

Pathway: Alpha4 beta1 integrin signaling events